Organism: Escherichia coli K-12 MG1655
EC: 2.1.2.13, 1.1.1.305
General function: Involved in hydroxymethyl-, formyl- and related transferase activity
Specific function: Bifunctional enzyme that catalyzes the oxidative decarboxylation of UDP-glucuronic acid (UDP-GlcUA) to UDP-4-keto- arabinose (UDP-Ara4O) and the addition of a formyl group to UDP-4- amino-4-deoxy-L-arabinose (UDP-L-Ara4N) to form UDP-L-4-formamido- arabinose (UDP-L-Ara4FN). The modified arabinose is attached to lipid A and is required for resistance to polymyxin and cationic antimicrobial peptides

## Pathways
Amino sugar and nucleotide sugar metabolism (ec00520)

## Metabolites
4-Amino-4-deoxy-L-arabinose; Carbon dioxide; Hydrogen ion; N10-Formyl-THF; NAD; NADH; Tetrahydrofolic acid; UDP-4-Deoxy-4-formamido-beta-L-arabinose; UDP-4-Keto-pyranose; UDP-beta-L-Threo-pentapyranos-4-ulose; UDP-Glucuronic acid; UDP-β-L-threo-pentapyranos-4-ulose; Uridine 5''-diphospho-{beta}-4-deoxy-4-amino-L-arabinose; Uridine 5''-diphospho-{beta}-4-deoxy-4-formamido-L-arabinose; Uridine diphosphate glucuronic acid

## Gene Ontology
Function: binding; catalytic activity; coenzyme binding; cofactor binding; glycine hydroxymethyltransferase activity; hydroxymethyl-, formyl- and related transferase activity; methyltransferase activity; transferase activity; transferase activity, transferring one-carbon groups
Process: biosynthetic process; cellular metabolic process; metabolic process

## References
PMID 9278503, PMID 15695810, PMID 11706007, PMID 15491143, PMID 15807526, PMID 15939024, PMID 16738553, PMID 15809294, PMID 15569938, PMID 9205837, PMID 17928292

Protein: Bifunctional polymyxin resistance protein ArnA (arnA, b2255, UniProt P77398); also called Polymyxin resistance protein PmrI, UDP-4-amino-4-deoxy-L-arabinose formyltransferase, ArnAFT, UDP-L-Ara4N formyltransferase, UDP-glucuronic acid oxidase, UDP-4-keto-hexauronic acid decarboxylating, ArnADH, UDP-GlcUA decarboxylase, UDP-glucuronic acid dehydrogenase